Pathway: galactose metabolism
Organism: Streptococcus mutans serotype c (strain ATCC 700610 / UA159)

Class: Carbohydrate metabolism

Member: UDP-glucose 4-epimerase, gene galE (SMU_888), UniProt P96995, EC 5.1.3.2
  UDP-alpha-D-glucose = UDP-alpha-D-galactose [RHEA:22168]
  Cofactors: NAD(+)
Member: Galactokinase, gene galK (SMU_886), UniProt P96993, EC 2.7.1.6
  alpha-D-galactose + ATP = alpha-D-galactose 1-phosphate + ADP + H(+) [RHEA:13553]
  Location: Cytoplasm
  Evidence for the pathway: by sequence model
Member: Galactose-1-phosphate uridylyltransferase, gene galT (SMU_887), UniProt P96994, EC 2.7.7.12
  alpha-D-galactose 1-phosphate + UDP-alpha-D-glucose = alpha-D-glucose 1-phosphate + UDP-alpha-D-galactose [RHEA:13989]
  Location: Cytoplasm
